SS18L1 (Homo sapiens): relations recorded in Comparative Toxicogenomics Database
This database curates links between chemicals and genes. Its gene-to-gene pairs are inferred by rule, often only because both genes are linked to the same chemical, so the cited papers may not show a direct effect.

SS18L1 has its expression controlled by INS [PMID 28628672].
SS18L1 has its state changed by ABCB1 [PMID 25728017, 28903495]; ALAD [PMID 16341691, 19515364, 20510440, 28903495, 30025905, 30081045]; ALDH2 [PMID 28212632, 28903495]; BACH1 [PMID 28903495, 36096218]; GCLM [PMID 25728017, 28903495]; GSTT1 [PMID 25728017, 28903495]; HECTD4 [PMID 28212632, 28903495]; MT2A [PMID 22005883, 28903495]; MYL2 [PMID 28212632, 28903495]; SLC11A2 [PMID 25483413, 28903495]; SLC4A7 [PMID 17687451, 28903495]; STIM1 [PMID 24953315, 28903495]; TRPC1 [PMID 24953315, 28903495]; VDR [PMID 19515364, 20692022, 23433214, 28903495].
SS18L1 is affected by 3-isobutyl-1-methyl-7H-xanthine [PMID 28628672]; aflatoxin B1 [PMID 30157460]; amiodarone [PMID 19774075]; atrazine [PMID 22378314]; bisphenol A [PMID 28628672]; cobalt dichloride [PMID 19376846]; copper(II) sulfate [PMID 19549813]; dexamethasone [PMID 28628672]; indometacin [PMID 28628672]; lead(0) [PMID 28903495]; sunitinib [PMID 31533062]; tert-butyl hydroperoxide [PMID 15336504]; valproic acid [PMID 25979313, 28001369, 29154799].